Pathway figure: Overview of iron homeostasis
Paper: The Genetics of Essential Metal Homeostasis During Development. Taiho Kambe, et al. Genesis. ;46(4):214-228. PMC2366893, F3
Text mining of the figure suggests these Homo sapiens genes: CYBRD1, FES, STEAP1

Caption: Overview of iron homeostasis. Iron is oxidized (Fe3+) in the intestinal lumen and in the serum, but is reduced (Fe2+) before transport into cells. Iron (Fe2+) is transported into ENTEROCYTES by DMT1 after extracellular reduction perhaps by DCytb. Iron uptake by visceral ENDODERM cells is apparently not dependent on DMT1 and could require the transferrin uptake system. Iron is transported out of cells by Ferroportin and is thought to be subsequently oxidized (Fe3+) by membrane bound Hephaestin and Ceruloplasmin. Iron, inflammation and hypoxia regulate Hepcidin, a polypeptide hormone made by the HEPATOCYTE. Hepcidin binds to Ferroportin resulting in degradation of the transporter. In the serum, Fe3+ binds to Transferrin. Developing ERYTHROBLASTS (heme is the major pool of iron) and many other cell types take up iron via the transferrin-mediated endocytic pathway (see GENERIC CELL). After binding to the transferrin receptor, the iron–transferrin complex is internalized and iron is released from transferrin in the acidified endosome, reduced by a Steap metalloreductase and then transported into the cytoplasm by DMT1. Apo-transferrin and the transferrin receptor are returned to circulation and plasma membrane, respectively, via the recycling endosome pathway. All nonerythroid cells store iron complexed with the ferritin heavy and light chains (Ferritin) which can store up to 4,000 atoms of iron per molecule. Cytoplasmic iron is transported into mitochondria by mitoferrin where it is loaded into Fe-S clusters in a process that requires Frataxin. A substrate essential for Fe-S assembly in the cytoplasm is transported out of the mitochondria by the ATP-binding cassette transporter ABCB7 (see GENERIC CELL). In the erythroblast, mitochondrial iron is primarily utilized for heme synthesis. A major fraction of iron is recycled by the reticulo-endothelial MACROPHAGE which phagocytoses aged red blood cells (RBC). The iron is solubilized in the lysosomes, reduced by a Steap metalloreductase and exported out of the lysosome by NRAMP1. Iron is released from the macrophage by ferroportin, subsequently reoxidized by Ceruloplasmin, and conveyed again via transferrin through the systemic circulation.
